Nifedipine
Clarias batrachus, Comparative Toxicogenomics Database, MeSH D009543

Interactions in context:
- Nifedipine inhibits the reaction [Arsenic results in increased expression of CAPN2 protein] (PMID 21798276)
- Nifedipine inhibits the reaction [Arsenic affects the localization of MAPK1 protein] (PMID 21798276)
- Nifedipine inhibits the reaction [Arsenic results in increased phosphorylation of MAPK1 protein] (PMID 21798276)
- Nifedipine inhibits the reaction [Arsenic affects the localization of MAPK3 protein] (PMID 21798276)
- Nifedipine inhibits the reaction [Arsenic results in increased phosphorylation of MAPK3 protein] (PMID 21798276)
